MNXR145426: carotenoid beta-end group lyase (decyclizing)

Reaction: gamma-carotene (MNXM1048) = all-trans-lycopene (MNXM1364638)
Mass and charge balanced.
EC numbers: 5.5.1.19 (lycopene beta-cyclase)

The same reaction in each source database:
- KEGG R05341 (carotenoid beta-end group lyase (decyclizing)): Lycopene <=> gamma-Carotene
- MetaCyc RXN1F-150: all-trans-lycopene => gamma-carotene
- Rhea 32219: all-trans-lycopene = gamma-carotene
- ModelSEED rxn03646 (carotenoid beta-end group lyase (decyclizing); R05341; lycopene beta-cyclase): Lycopene = gamma-Carotene
- ModelSEED rxn26505 (lycopene beta-cyclase; RXN1F-150.d; carotenoid beta-end group lyase (decyclizing)): Lycopene = gamma-Carotene
